Edrecolomab (USAN/INN)
KEGG drug D03958
Also called: Panorex (TN)

[Properties]
- Type: Monoclonal antibody

[Efficacy]
- Antineoplastic (adjunct), Anti-EpCAM antibody

[Targets]
- EPCAM (CD326)

[Classification]
- Anatomical Therapeutic Chemical (ATC) classification > L ANTINEOPLASTIC AND IMMUNOMODULATING AGENTS > L01 ANTINEOPLASTIC AGENTS > L01F MONOCLONAL ANTIBODIES AND ANTIBODY DRUG CONJUGATES > L01FX Other monoclonal antibodies and antibody drug conjugates > L01FX01 Edrecolomab
- Target-based classification of drugs > Cell surface molecules and ligands > Cell adhesion molecules: Ig superfamiy > CAMs > EPCAM (CD326)

[Comment]
- ATC code: L01FX01

[Cross-references]
- CAS: 156586-89-9
- PubChem: 47205945
- NIKKAJI: J2.104.930A
- » Japanese version   » Back
